Mitochondrial Complex IV inhibition leads to Decreased, mitochondrial oxidative phosphorylation
Key event relationship 1782, AOP-Wiki
Upstream event: Mitochondrial Complex IV inhibition
Downstream event: Decreased, mitochondrial oxidative phosphorylation

Part of:
- Mitochondrial complex inhibition leading to liver injury (AOP 273)

Description:
The initiation event is the reversibly or irreversibly interaction to any of the subunits in the mitochondrial complex I, III or IV.
Inhibition of complex I, III or IV leads to a reduction in proton gradient and therefore impair or completely prevent the production of mitochondrial membrane dependent ATP production.
Threshold relationship = The cell can cope with inhibition of the various mitochondrial complexes and the following decreased OXPHOS depending on the number of mitochondria affected. The more mitochondria within a cell are perturbed, the lower the concentration of available ATP will become. The cell can influence the threshold at which these low ATP levels will become lethal, for example by upregulating the number of available mitochondria (biogenesis).

Biological plausibility:
It is broadly accepted that complex inhibition leads to decreased mitochondrial oxidative phosphorylation.
Deficiencies in complex I in patient leads to decreased activity of the complex